2-[(2'-methylsulfanyl)butyl]maleate (cpd34061) in ModelSEED biochemistry

formula C9H12O4S, charge -2, mass 216.251; SMILES CSCCCC/C(=C/C(=O)[O-])C(=O)[O-]; InChIKey NRBLWWINQRHBME-SREVYHEPSA-L

Synonyms: 2-[(2'-methylthio)butyl]maleate

MetaCyc CPD-19478

Formed in:
- 2-(4'-Methylthio)butylmalate <=> H2O + 2-[(2'-methylsulfanyl)butyl]maleate (rxn47340)
Consumed in:
- H2O + 2-[(2'-methylsulfanyl)butyl]maleate <=> 3-(4'-Methylthio)butylmalate (rxn40883)